Compound: 4-Maleylacetoacetate
KEGG compound C01036
Also called: 4-Maleylacetoacetic acid; (2Z)-4,6-Dioxooct-2-enedioic acid

Properties
  Formula: C8H8O6
  Exact mass: 200.0321
  Mol weight: 200.15

Reactions
  Homogentisate + Oxygen <=> 4-Maleylacetoacetate (R02519, EC 1.13.11.5)
  4-Maleylacetoacetate <=> 4-Fumarylacetoacetate (R03181, EC 5.2.1.2)

Pathways
  Tyrosine metabolism (map00350)
  Styrene degradation (map00643)
  Metabolic pathways (map01100)
  Microbial metabolism in diverse environments (map01120)

Modules
  Tyrosine degradation, tyrosine => homogentisate (M00044)

Classification
  Lipids > FA  Fatty acyls > FA01 Fatty Acids and Conjugates > FA0117 Dicarboxylic acids

Cross-references
  CAS: 5698-52-2
  PubChem: 4279
  LIPIDMAPS: LMFA01170114
  KNApSAcK: C00007508
  NIKKAJI: J906.081B
